Probable undecaprenyl pyrophosphate synthase (NUS1, YDL193W, UniProt Q12063); also called UPP synthase, Di-trans,poly-cis-decaprenylcistransferase, Nuclear undecaprenyl pyrophosphate synthase 1, Undecaprenyl diphosphate synthase, UDS

Organism: Saccharomyces cerevisiae S288C
EC: 2.5.1.87
Location: Endoplasmic reticulum membrane; Single-pass membrane protein (Potential). Lipid droplet. Nucleus membrane; Single-pass membrane protein (Potential)
General function: Involved in transferase activity, transferring alkyl or aryl (other than methyl) groups
Specific function: Generates undecaprenyl pyrophosphate (UPP) from isopentenyl pyrophosphate (IPP)

Pathways
Terpenoid backbone biosynthesis (PW002485); Terpenoid backbone biosynthesis (ec00900)

Metabolites
di-trans,poly-cis-Decaprenyl diphosphate; Isopentenyl pyrophosphate; Pyrophosphate; di-trans,poly-cis-undecaprenyl diphosphate; Farnesyl pyrophosphate; di-trans, poly-cis-polyprenyl diphosphate (C80)

Gene Ontology
Function: catalytic activity; transferase activity; transferase activity, transferring alkyl or aryl (other than methyl) groups

References
PMID 8533471, PMID 9169867, PMID 10515935, PMID 11086160, PMID 14690591, PMID 14562095, PMID 12872131, PMID 17563356, PMID 18407956